# EP300 mutation
KEGG variant 2033v1, Homo sapiens
Type: Loss of function
Gene: EP300  EP300 lysine acetyltransferase

## Variations
- mutations; OmimVar: 602700

## Networks
- Epigenetic regulation by Polycomb complexes (nt06523)

## Diseases
- Rubinstein-Taybi syndrome (H00504)
- Menke-Hennekam syndrome (H02650)

## References
- Foley P et al. Further case of Rubinstein-Taybi syndrome due to a deletion in EP300. Am J Med Genet A 149A:997-1000 (2009) doi:10.1002/ajmg.a.32771
- Hamilton MJ et al. Rubinstein-Taybi syndrome type 2: report of nine new cases that extend the phenotypic and genotypic spectrum. Clin Dysmorphol 25:135-45 (2016) doi:10.1097/MCD.0000000000000143
